Taohong Siwu decoction II
Rattus norvegicus, Comparative Toxicogenomics Database, MeSH C519463

Interactions in context:
- Taohong Siwu decoction II inhibits the reaction [[Dietary Fats co-treated with Ergocalciferols] results in increased expression of IL1B protein] (PMID 38213245)
- Taohong Siwu decoction II inhibits the reaction [[Dietary Fats co-treated with Ergocalciferols] results in increased expression of IL6 protein] (PMID 38213245)
- Taohong Siwu decoction II inhibits the reaction [[Dietary Fats co-treated with Ergocalciferols] results in increased expression of MYD88 mRNA] (PMID 38213245)
- Taohong Siwu decoction II inhibits the reaction [[Dietary Fats co-treated with Ergocalciferols] results in increased expression of MYD88 protein] (PMID 38213245)
- Taohong Siwu decoction II inhibits the reaction [[Dietary Fats co-treated with Ergocalciferols] results in increased expression of RELA mRNA] (PMID 38213245)
- Taohong Siwu decoction II inhibits the reaction [[Dietary Fats co-treated with Ergocalciferols] results in increased expression of RELA protein] (PMID 38213245)
- Taohong Siwu decoction II inhibits the reaction [[Dietary Fats co-treated with Ergocalciferols] results in increased expression of TLR4 mRNA] (PMID 38213245)
- Taohong Siwu decoction II inhibits the reaction [[Dietary Fats co-treated with Ergocalciferols] results in increased expression of TLR4 protein] (PMID 38213245)
- Taohong Siwu decoction II inhibits the reaction [[Dietary Fats co-treated with Ergocalciferols] results in increased expression of TNF protein] (PMID 38213245)

Effects on cell and tissue processes:
- Taohong Siwu decoction II inhibits the reaction [[Dietary Fats co-treated with Ergocalciferols] affects regulation of lipid metabolic process], in Blood, Serum (PMID 38213245)
